Reaction: (7Z,10Z,13Z,16Z,19Z)-docosapentaenoate [side 1] = (7Z,10Z,13Z,16Z,19Z)-docosapentaenoate [side 2]
Mass and charge balanced. Transport between compartments.
Compounds:
- (7Z,10Z,13Z,16Z,19Z)-docosapentaenoate (MNXM726718; chebi:77224), C22H33O2, charge -1, SMILES CC/C=C\C/C=C\C/C=C\C/C=C\C/C=C\CCCCCC(=O)[O-]

The same reaction in each source database:
- BiGG: Clupanodonic acid [cytosol] = Clupanodonic acid [extracellular]
- BiGG: Clupanodonic acid [model boundary] = Clupanodonic acid [extracellular]

Names: Fatty acid transport via diffusion; Clupanodonic acid (docosapentaenoic (n-3)) exchange

Source identifiers: BiGG CLPNDt, BiGG EX_clpnd_e
MetaNetX MNXR96773
